KRTAP9-2: innate immunity interactions
Curated in InnateDB. Organism: Homo sapiens.

AQP1 interacts with KRTAP9-2 (physical association). two hybrid, PMID 25416956